PCGF2: pathway-derived functional interactions
Reactome functional interaction network. Organism: Homo sapiens.

- PCGF2 acts on [catalysis, shared input] SUMO1, UBE2I.
- PCGF2 acts on [catalysis] CASP8AP2, CETN2, CTBP1, DNMT3A, HNRNPK, SUMO2, SUMO3.
- PCGF2 is acted on by [expression control] SPI1.
- PCGF2 is functionally linked, without direction, to [same complex] BMI1, CBX2, CBX4, CBX8, EED, EZH2, H3-3A, H3C1, H3C15, H4C1, NCOR1, PHC1, PHC2, PHC3, RARA, RARB, RBBP4, RBBP7, RING1, RNF2, RXRA, RYBP, SCMH1, SUZ12, YY1.
- PCGF2 is functionally linked, without direction, to [shared input] ASH2L, CREBBP, DPY30, EP300, KDM6A, KMT2C, KMT2D, NCOA3, NCOA6, PAGR1, PAX6, PAXIP1, POLR2A, POLR2B, POLR2C, POLR2D, POLR2E, POLR2F, POLR2G, POLR2H, POLR2I, POLR2J, POLR2K, POLR2L, RBBP5, WDR5.